Curated chemical-gene interactions, Comparative Toxicogenomics Database
Organism: Chironomus tentans

The compound results in decreased expression of mRNA:
- HBA, HBB (PMID 16624371)

The compound results in increased expression of mRNA:
- HSC70, HSP70 (PMID 16624371)

Compound: Endosulfan (MeSH D004726)
